Regulon: NorR regulon
Species: Pseudoalteromonas tunicata D2
Database: RegPrecise 3
Biological process: Nitrosative stress response
Effector: Nitric oxide
Regulator family: Fis
Regulator locus tag: PTD2_10353
Regulog: NorR - Alteromonadales
Regulator type: Transcription factor
Regulation mode: activator (repressor)
Size: 4 genes in 2 operons
Method: comparative genomics reconstruction; positions are relative to the first gene's start codon

Regulated operons:
Operon norR
  Sites: AAGAGTCTTAATGACTCAT at -102 (score 5.7); ACGTGTCTTTTTGACTCAA at -58 (score 5)
  norR (PTD2_10353): anaerobic nitric oxide reductase transcription regulator, Fis family
Operon Patl_3474-nnrS-hmpA
  Sites: TTGAGTCAAAAAGACACGT at -167 (score 5); ATGAGTCATTAAGACTCTT at -123 (score 5.7)
  Patl_3474 (PTD2_10348): hypothetical protein
  nnrS (PTD2_10343): heme and Cu protein, response to NO
  hmpA (PTD2_10338): Flavohemoprotein, nitric oxide dioxygenase
